Dihydromyricetin promotes hepatocellular carcinoma regression via a p53 activation-dependent mechanism
Dihydromyricetin promotes hepatocellular carcinoma regression via a p53 activation-dependent mechanism. Qingyu Zhang, et al. Sci Rep. 2014;4:4628. PMC3982169, Figure 7

The AKT pathway was inhibited by DHM treatment, and Bad phosphorylation was reduced, which resulted in tumor cell apoptosis. In addition, tumor cell growth regression and apoptosis resulted from the transcriptional activation of the P21 and BAK genes in a p53-dependent manner.

Possible Homo sapiens genes, matched automatically to the figure's text: CASP12, BAK1, CASP14, CASP3, BAD, TP53, CASP1, CASP2, CASP4, AKT2, CASP9, CASP10, MDM2, CASP5, CASP8, CASP6, AKT1, AKT3, CASP7
